Budesonide
Homo sapiens, Comparative Toxicogenomics Database, MeSH D019819

Budesonide results in decreased expression of protein:
- BCL2, TP53 (PMID 15475437)
- CCL17, IL4R (PMID 15679716)
- CCL2, VEGFA (PMID 20116850)
- BGLAP (PMID 9232087)
- RNASE3 (PMID 15612964)
- TNF (PMID 15589479)

Budesonide results in increased activity of protein:
- CASP9 (PMID 11734450)
- CSF2 (PMID 11730731)
- IL13 (PMID 17988555)
- NR1I2 (PMID 25455453)
- NR3C1 (PMID 10335001)
- NR3C2 (PMID 15362971)

Budesonide results in decreased secretion of protein:
- IFNG, IL1B, TNF (PMID 7621058)
- CSF2 (PMID 10868704)
- LTF (PMID 11112886)

Budesonide results in increased expression of mRNA:
- CYP3A4, SLC51A, SLC51B (PMID 19562681)
- CYP3A5 (PMID 12538830)
- MT2A (PMID 9973176)

Budesonide results in increased expression of protein:
- CCL3, CCL4 (PMID 20116850)
- ABCB1 (PMID 22464980)

Budesonide results in decreased activity of protein:
- ABCB11 (PMID 24014644)
- PLA2G4A (PMID 15337628)

Budesonide binds to protein:
- NR3C1 (PMID 19562681)

Budesonide results in decreased expression of mRNA:
- NR3C1 (PMID 9973176)

Interactions in context:
- Budesonide inhibits the reaction [ABCB11 protein results in increased transport of Taurocholic Acid] (PMID 24014644)
- Budesonide binds to and results in decreased activity of AR protein (PMID 25752796)
- Budesonide inhibits the reaction [Metribolone results in increased activity of AR protein] (PMID 18324785)
- Budesonide inhibits the reaction [IL13 protein results in increased expression of CCL11 protein] (PMID 17988555)
- Budesonide inhibits the reaction [TNF protein results in increased secretion of CCL5 mRNA] (PMID 14643170)
- Budesonide inhibits the reaction [TNF protein results in increased secretion of CCL5 protein] (PMID 10903220, 14643170)
- Budesonide inhibits the reaction [IL1B protein results in increased secretion of CSF2 protein] (PMID 10460758)
- Budesonide inhibits the reaction [TNF protein results in increased secretion of CXCL8 mRNA] (PMID 14643170)
- Budesonide inhibits the reaction [TNF protein results in increased secretion of CXCL8 protein] (PMID 14643170)
- [Budesonide results in increased activity of NR1I2 protein] which results in increased expression of CYP3A4 mRNA (PMID 25455453)
- Ketoconazole inhibits the reaction [Budesonide results in increased expression of CYP3A5 mRNA] (PMID 24555085)
- Mifepristone inhibits the reaction [Budesonide results in increased expression of CYP3A5 mRNA] (PMID 12538830)
- Budesonide inhibits the reaction [IL1B protein results in increased acetylation of H4C16 protein] (PMID 18951874)
- Hydrogen Peroxide inhibits the reaction [Budesonide inhibits the reaction [IL1B protein results in increased acetylation of H4C16 protein]] (PMID 18951874)
- Theophylline inhibits the reaction [Hydrogen Peroxide inhibits the reaction [Budesonide inhibits the reaction [IL1B protein results in increased acetylation of H4C16 protein]]] (PMID 18951874)
- [zafirlukast co-treated with Prednisone co-treated with Budesonide] inhibits the reaction [Antigens results in increased secretion of IFNG protein] (PMID 16160912)
- Budesonide inhibits the reaction [IL13 protein results in increased expression of IL6 mRNA] (PMID 17988555)
- Budesonide inhibits the reaction [IL13 protein results in increased expression of IL6 protein] (PMID 17988555)
- Budesonide inhibits the reaction [IL1B protein results in increased expression of SELE mRNA] (PMID 9371735)
- Budesonide inhibits the reaction [Lipopolysaccharides results in increased expression of IL1B protein] (PMID 15337628)
- Budesonide inhibits the reaction [methylcholine results in increased secretion of LTF protein] (PMID 11112886)
- Terbutaline affects the reaction [Budesonide results in increased expression of MT2A mRNA] (PMID 9973176)
- 2,2',3,5',6-pentachlorobiphenyl inhibits the reaction [Budesonide results in increased activity of NR3C1 protein] (PMID 21782008)
- 2,3',4,4',5-pentachlorobiphenyl inhibits the reaction [Budesonide results in increased activity of NR3C1 protein] (PMID 21782008)
- 2,4,2',4'-tetrachlorobiphenyl inhibits the reaction [Budesonide results in increased activity of NR3C1 protein] (PMID 21782008)
- 2,4,4'-trichlorobiphenyl inhibits the reaction [Budesonide results in increased activity of NR3C1 protein] (PMID 21782008)
- 2,4,5,2',4',5'-hexachlorobiphenyl inhibits the reaction [Budesonide results in increased activity of NR3C1 protein] (PMID 21782008)
- 2,4,5,2',5'-pentachlorobiphenyl inhibits the reaction [Budesonide results in increased activity of NR3C1 protein] (PMID 21782008)
- 2,5,2',5'-tetrachlorobiphenyl inhibits the reaction [Budesonide results in increased activity of NR3C1 protein] (PMID 21782008)
- Budesonide affects the reaction [Terbutaline results in increased expression of NR3C1 mRNA] (PMID 9973176)
- Budesonide binds to and results in increased activity of PGR protein (PMID 25752796)
- Budesonide inhibits the reaction [SLC22A2 protein results in increased uptake of 4-(4-dimethylaminostyryl)-1-methylpyridinium] (PMID 21599003)
- Budesonide inhibits the reaction [SLC22A3 protein results in increased uptake of Formoterol Fumarate] (PMID 17920670)
- SLC22A3 protein results in increased susceptibility to [Budesonide results in decreased transport of Formoterol Fumarate] (PMID 21914487)
- Budesonide inhibits the reaction [SLCO1B1 protein results in increased uptake of Mesalamine] (PMID 21430235)
- Budesonide inhibits the reaction [SLCO1B1 protein results in increased uptake of Sulfobromophthalein] (PMID 21430235)
- Budesonide inhibits the reaction [SLCO1B3 protein results in increased uptake of Mesalamine] (PMID 21430235)
- Budesonide inhibits the reaction [SLCO1B3 protein results in increased uptake of Sulfobromophthalein] (PMID 21430235)
- Budesonide inhibits the reaction [SLCO2B1 protein results in increased uptake of Mesalamine] (PMID 21430235)
- Budesonide inhibits the reaction [SLCO2B1 protein results in increased uptake of Sulfobromophthalein] (PMID 21430235)
- Budesonide inhibits the reaction [TNF protein results in increased expression of VCAM1 protein] (PMID 10100995)

Effects on cell and tissue processes:
- Budesonide results in increased apoptotic process, in Eosinophils (PMID 11040338)
- Mifepristone inhibits the reaction [Budesonide results in increased apoptotic process], in Eosinophils (PMID 11040338)
- Budesonide results in decreased cell chemotaxis, in Eosinophils (PMID 9736443)
- Budesonide inhibits the reaction [Allergens results in increased cell population proliferation], in Blood, T-Lymphocytes (PMID 7621058)
- Budesonide results in increased vasoconstriction, in Blood Vessels (PMID 6958496)
